One subsystem of Lesiczka2024 - Genome-scale Metabolic Model Midichloria mitochondrii (BioModels MODEL2404170001), a genome-scale metabolic model of Candidatus Midichloria mitochondrii: 2 reactions and 1 gene.
The model assigns no subsystems; reactions are grouped by the KEGG pathway of their KEGG reaction, so a group may be only a fragment of its pathway.

reaction | equation | compartment | EC | gene rule | PMID
Myo-Inositol:oxygen oxidoreductase | Myo-Inositol + O2 <=> D-Glucuronate + H2O + H+ | cytosol | 1.13.99.1 | - | -
L-ribulose-phosphate 4-epimerase | L-Ribulose 5-phosphate <=> D-Xylulose 5-phosphate | cytosol | 5.1.3.4 | Ir9_Mm_00739 | -

Subsystem: Ascorbate and aldarate metabolism